ZNF667 (Homo sapiens): relations recorded in Comparative Toxicogenomics Database
Gene-to-gene relations here were derived automatically, often by joining two papers through a shared chemical. They need not mean that one gene acts on the other.

ZNF667 is affected by CGP 52608 [PMID 28238834]; acrolein [PMID 32699268, 32845096]; aflatoxin B1 [PMID 27153756]; alpha-pinene [PMID 32699268]; aristolochic acid A [PMID 33212167]; arsenite(3-) [PMID 23974009]; benzo[a]pyrene [PMID 27901495]; bisphenol A [PMID 31601247]; diallyl disulfide [PMID 36758788]; nickel atom [PMID 24768652, 25583101]; ozone [PMID 32699268, 32845096]; valproic acid [PMID 29154799]; volatile organic compound [PMID 32699268].
ZNF667 is in a complex with RORA.